Organism: Mycoplasmopsis agalactiae (strain NCTC 10123 / CIP 59.7 / PG2) (Mycoplasma agalactiae)

Member: Probable tRNA sulfurtransferase, gene thiI (MAG1310), UniProt A5IXS0, EC 2.8.1.4
  [ThiI sulfur-carrier protein]-S-sulfanyl-L-cysteine + a uridine in tRNA + 2 reduced [2Fe-2S]-[ferredoxin] + ATP + H(+) = [ThiI sulfur-carrier protein]-L-cysteine + a 4-thiouridine in tRNA + 2 oxidized [2Fe-2S]-[ferredoxin] + AMP + diphosphate [RHEA:24176]
  [ThiS sulfur-carrier protein]-C-terminal Gly-Gly-AMP + S-sulfanyl-L-cysteinyl-[cysteine desulfurase] + AH2 = [ThiS sulfur-carrier protein]-C-terminal-Gly-aminoethanethioate + L-cysteinyl-[cysteine desulfurase] + A + AMP + 2 H(+) [RHEA:43340]
  Location: Cytoplasm
  Function: Catalyzes the ATP-dependent transfer of a sulfur to tRNA to produce 4-thiouridine in position 8 of tRNAs, which functions as a near-UV photosensor. Also catalyzes the transfer of sulfur to the sulfur carrier protein ThiS, forming ThiS-thiocarboxylate. This is a step in the synthesis of thiazole, in the thiamine biosynthesis pathway. The sulfur is donated as persulfide by IscS.
  Evidence for the pathway: by sequence model

Pathway: thiamine diphosphate biosynthesis (cofactor biosynthesis) in Mycoplasmopsis agalactiae (strain NCTC 10123 / CIP 59.7 / PG2) (Mycoplasma agalactiae).
